One subsystem of Kulyashov2020 - Genome-Scale Metabolic Model for Geobacillus icigianus (BioModels BIOMD0000001091), a genome-scale metabolic model of Geobacillus icigianus: 7 reactions and 12 genes.
The model assigns no subsystems; reactions are grouped by the KEGG pathway of their KEGG reaction, so a group may be only a fragment of its pathway.

reaction | equation | compartment | EC | gene rule | PMID
L-glutamate:NAD+ oxidoreductase (deaminating) | L-Glutamate + H2O + NAD ⇌ 2-Oxoglutarate + H+ + NADH + NH3 | cytosol | 1.4.1.3, 1.4.1.2, 1.4.1.4 | EP10_12170 and EP10_02065 | -
L-Glutamate:NADP+ oxidoreductase (deaminating) | L-Glutamate + H2O + NADP ⇌ 2-Oxoglutarate + H+ + NADPH + NH3 | cytosol | 1.4.1.3, 1.4.1.4 | EP10_02065 | -
D-Glutamate:oxygen oxidoreductase (deaminating) | D-Glutamate + H2O + O2 ⇌ 2-Oxoglutarate + H2O2 + NH3 | cytosol | 1.4.3.7, 1.4.3.15 | KFX35342.1 | -
UDP-N-acetylmuramate:L-alanine ligase (ADP-forming) | L-Alanine + ATP + UDP-MurNAc → ADP + H+ + Phosphate + UDP-N-acetylmuramoyl-L-alanine | cytosol | 6.3.2.8 | EP10_13950 and KFX31796.1 | -
UDP-N-acetylmuramoyl-L-alanine:D-glutamate ligase(ADP-forming) | ATP + D-Glutamate + UDP-N-acetylmuramoyl-L-alanine → ADP + H+ + Phosphate + UDP-N-acetylmuramoyl-L-alanyl-D-glutamate | cytosol | 6.3.2.9 | EP10_14625 | -
glutamate racemase | L-Glutamate ⇌ D-Glutamate | cytosol | 5.1.1.3 | (EP10_09635 and KFX33310.1) or (KFX35406.1 and EP10_04645) | -
D-glutamate hydro-lyase (cyclizing; 5-oxo-D-proline-forming) | D-Glutamate ⇌ 5-Oxo-D-proline + H2O | cytosol | 4.2.1.48 | KFX33246.1 and EP10_09310 | -

Subsystem: D-Glutamine and D-glutamate metabolism